Curated chemical-gene interactions, Comparative Toxicogenomics Database
Organism: Mus musculus

Interactions in context:
- the compound inhibits the reaction [Cadmium Chloride results in increased expression of HSPA1B mRNA] (PMID 15081267)
- the compound inhibits the reaction [Cadmium Chloride results in increased expression of HSPA5 mRNA] (PMID 15081267)
- the compound inhibits the reaction [Cadmium Chloride results in increased phosphorylation of and results in increased expression of JUN protein] (PMID 15081267)
- the compound inhibits the reaction [Cadmium Chloride results in increased phosphorylation of and results in increased activity of MAPK1 protein] (PMID 15081267)
- the compound inhibits the reaction [Cadmium Chloride results in increased phosphorylation of and results in increased activity of MAPK3 protein] (PMID 15081267)
- the compound inhibits the reaction [Cadmium Chloride results in increased phosphorylation of and results in increased activity of MAPK8 protein] (PMID 15081267)
- the compound inhibits the reaction [Cadmium Chloride results in increased phosphorylation of and results in increased activity of MAPK9 protein] (PMID 15081267)

Compound: LL Z1640-2 (MeSH C118715)
